GcvR - Pseudomonadales
Pseudomonadales, RegPrecise 3

Biological process: Glycine metabolism
Effector: Glycine
Regulator family: TyrR
Regulator type: Transcription factor
Regulation mode: activator
Genomes: Azotobacter vinelandii AvOP (3 genes); Pseudomonas putida KT2440 (4 genes); Pseudomonas aeruginosa PAO1 (5 genes); Pseudomonas fluorescens Pf-5 (4 genes); Pseudomonas syringae pv. tomato str. DC3000 (3 genes); Pseudomonas entomophila L48 (4 genes); Pseudomonas mendocina ymp (4 genes)
Most common sites: TCGTAACGATTTCGAAACAA, CCGTAACGATTTCGTTCCGA, ATGTATCGTTTTCGCTACGT, TCGTAGCGAAAACGATACAC, CTGTAACGATATCATTCCAC, CTGTAACGCTTCGGTTACGA

Regulated gene orthologs, most conserved first:
- gcvP (Glycine dehydrogenase [decarboxylating] (glycine cleavage system P protein) (EC 1.4.4.2)): 7 of 7 genomes (Avin_26020, PP0988, PA2445, PFL_4641, PSPTO1276, PSEEN4436, Pmen_1345)
- gcvT (Aminomethyltransferase (glycine cleavage system T protein) (EC 2.1.2.10)): 7 of 7 genomes (Avin_26050, PP0986, PA2442, PFL_4643, PSPTO1275, PSEEN4438, Pmen_1343)
- gcvH (Glycine cleavage system H protein): 6 of 7 genomes (PP0989, PA2446, PFL_4640, PSPTO1277, PSEEN4435, Pmen_1346)
- sdaA (L-serine dehydratase (EC 4.3.1.17)): 5 of 7 genomes (Avin_26040, PP0987, PA2443, PFL_4642, PSEEN4437)
- glyA (Serine hydroxymethyltransferase (EC 2.1.2.1)): 2 of 7 genomes (PA2444, Pmen_1344)
